One subsystem of iECW_1372, a genome-scale metabolic model of Escherichia coli W: 132 reactions and 49 genes.

- Acetoacetyl-ACP + H+ + NADPH ⇌ (3R)-3-Hydroxyacyl-[acyl-carrier protein] + NADP+ in the cytosol. 3-oxoacyl-[acyl-carrier-protein] reductase (n-C4:0) (EC 1.1.1.100), encoded by fabG [ECW_m1201]. MetaNetX MNXR94950.
- (3R)-3-Hydroxyacyl-[acyl-carrier protein] → But-2-enoyl-[acyl-carrier protein] + H2O in the cytosol. 3-hydroxyacyl-[acyl-carrier-protein] dehydratase (n-C4:0) (EC 4.2.1.58), encoded by fabA [ECW_m1064] or fabZ [ECW_m0176]. MetaNetX MNXR94885.
- But-2-enoyl-[acyl-carrier protein] + H+ + NADH → Butyryl-ACP (n-C4:0ACP) + NAD+ in the cytosol. Enoyl-[acyl-carrier-protein] reductase (NADH) (n-C4:0) (EC 2.3.1.-), encoded by fabI [ECW_m1384]. MetaNetX MNXR97863.
- Butyryl-ACP (n-C4:0ACP) + H+ + Malonyl-[acyl-carrier protein] → 3-Oxohexanoyl-[acyl-carrier protein] + Acyl carrier protein + CO2 in the cytosol. 3-oxoacyl-[acyl-carrier-protein] synthase (n-C6:0) (EC 2.3.1.86), encoded by fabF [ECW_m1203] or fabB [ECW_m2512]. MetaNetX MNXR94963.
- 3-Oxohexanoyl-[acyl-carrier protein] + H+ + NADPH ⇌ (R)-3-Hydroxyhexanoyl-[acyl-carrier protein] + NADP+ in the cytosol. 3-oxoacyl-[acyl-carrier-protein] reductase (n-C6:0) (EC 2.3.1.86, 2.3.1.-, 2.3.1.85, 1.1.1.100), encoded by fabG [ECW_m1201]. KEGG R04953; MetaNetX MNXR94952.
- (R)-3-Hydroxyhexanoyl-[acyl-carrier protein] → H2O + Trans-Hex-2-enoyl-[acyl-carrier protein] in the cytosol. 3-hydroxyacyl-[acyl-carrier-protein] dehydratase (n-C6:0) (EC 2.3.1.85, 4.2.1.58, 2.3.1.86, 4.2.1.59, 2.3.1.-), encoded by fabA [ECW_m1064] or fabZ [ECW_m0176]. KEGG R04954; MetaNetX MNXR94887.
- H+ + NADH + Trans-Hex-2-enoyl-[acyl-carrier protein] → Hexanoyl-ACP (n-C6:0ACP) + NAD+ in the cytosol. Enoyl-[acyl-carrier-protein] reductase (NADH) (n-C6:0) (EC 2.3.1.-), encoded by fabI [ECW_m1384]. MetaNetX MNXR97865.
- H+ + Hexanoyl-ACP (n-C6:0ACP) + Malonyl-[acyl-carrier protein] → 3-Oxooctanoyl-[acyl-carrier protein] + Acyl carrier protein + CO2 in the cytosol. 3-oxoacyl-[acyl-carrier-protein] synthase (n-C8:0) (EC 2.3.1.86), encoded by fabB [ECW_m2512] or fabF [ECW_m1203]. MetaNetX MNXR94964.
- 3-Oxooctanoyl-[acyl-carrier protein] + H+ + NADPH ⇌ (R)-3-Hydroxyoctanoyl-[acyl-carrier protein] + NADP+ in the cytosol. 3-oxoacyl-[acyl-carrier-protein] reductase (n-C8:0) (EC 2.3.1.86, 2.3.1.-, 2.3.1.85, 1.1.1.100), encoded by fabG [ECW_m1201]. KEGG R04536; MetaNetX MNXR94953.
- (R)-3-Hydroxyoctanoyl-[acyl-carrier protein] → H2O + Trans-Oct-2-enoyl-[acyl-carrier protein] in the cytosol. 3-hydroxyacyl-[acyl-carrier-protein] dehydratase (n-C8:0) (EC 2.3.1.85, 4.2.1.58, 2.3.1.86, 4.2.1.61, 4.2.1.59, 2.3.1.-), encoded by fabA [ECW_m1064] or fabZ [ECW_m0176]. KEGG R04537; MetaNetX MNXR94888.
- H+ + NADH + Trans-Oct-2-enoyl-[acyl-carrier protein] → NAD+ + Octanoyl-ACP (n-C8:0ACP) in the cytosol. Enoyl-[acyl-carrier-protein] reductase (NADH) (n-C8:0) (EC 2.3.1.-), encoded by fabI [ECW_m1384]. MetaNetX MNXR97867.
- H+ + Malonyl-[acyl-carrier protein] + Octanoyl-ACP (n-C8:0ACP) → 3-Oxodecanoyl-[acyl-carrier protein] + Acyl carrier protein + CO2 in the cytosol. 3-oxoacyl-[acyl-carrier-protein] synthase (n-C10:0) (EC 2.3.1.86), encoded by fabB [ECW_m2512] or fabF [ECW_m1203]. MetaNetX MNXR94954.
- 3-Oxodecanoyl-[acyl-carrier protein] + H+ + NADPH ⇌ (R)-3-Hydroxydecanoyl-[acyl-carrier protein] + NADP+ in the cytosol. 3-oxoacyl-[acyl-carrier-protein] reductase (n-C10:0) (EC 2.3.1.86, 2.3.1.-, 2.3.1.85, 1.1.1.100), encoded by fabG [ECW_m1201]. KEGG R04534; MetaNetX MNXR94941.
- (R)-3-Hydroxydecanoyl-[acyl-carrier protein] → H2O + Trans-Dec-2-enoyl-[acyl-carrier protein] in the cytosol. 3-hydroxyacyl-[acyl-carrier-protein] dehydratase (n-C10:0) (EC 2.3.1.85, 4.2.1.58, 4.2.1.60, 2.3.1.86, 4.2.1.61, 4.2.1.59, 2.3.1.-), encoded by fabA [ECW_m1064] or fabZ [ECW_m0176]. KEGG R04535; MetaNetX MNXR94876.
- H+ + NADH + Trans-Dec-2-enoyl-[acyl-carrier protein] → Decanoyl-ACP (n-C10:0ACP) + NAD+ in the cytosol. Enoyl-[acyl-carrier-protein] reductase (NADH) (n-C10:0) (EC 2.3.1.-), encoded by fabI [ECW_m1384]. MetaNetX MNXR97845.
- Decanoyl-ACP (n-C10:0ACP) + H+ + Malonyl-[acyl-carrier protein] → 3-Oxododecanoyl-[acyl-carrier protein] + Acyl carrier protein + CO2 in the cytosol. 3-oxoacyl-[acyl-carrier-protein] synthase (n-C12:0) (EC 2.3.1.86), encoded by fabF [ECW_m1203] or fabB [ECW_m2512]. MetaNetX MNXR94955.
- 3-Oxododecanoyl-[acyl-carrier protein] + H+ + NADPH ⇌ (R)-3-Hydroxydodecanoyl-[acyl-carrier protein] + NADP+ in the cytosol. 3-oxoacyl-[acyl-carrier-protein] reductase (n-C12:0) (EC 2.3.1.86, 2.3.1.-, 2.3.1.85, 1.1.1.100), encoded by fabG [ECW_m1201]. KEGG R04964; MetaNetX MNXR94942.
- (R)-3-Hydroxydodecanoyl-[acyl-carrier protein] → H2O + Trans-Dodec-2-enoyl-[acyl-carrier protein] in the cytosol. 3-hydroxyacyl-[acyl-carrier-protein] dehydratase (n-C12:0) (EC 2.3.1.85, 4.2.1.58, 4.2.1.60, 2.3.1.86, 4.2.1.61, 4.2.1.59, 2.3.1.-), encoded by fabZ [ECW_m0176] or fabA [ECW_m1064]. KEGG R04965; MetaNetX MNXR94877.
- H+ + NADH + Trans-Dodec-2-enoyl-[acyl-carrier protein] → Dodecanoyl-ACP (n-C12:0ACP) + NAD+ in the cytosol. Enoyl-[acyl-carrier-protein] reductase (NADH) (n-C12:0) (EC 2.3.1.-), encoded by fabI [ECW_m1384]. MetaNetX MNXR97847.
- Dodecanoyl-ACP (n-C12:0ACP) + H+ + Malonyl-[acyl-carrier protein] → 3-Oxotetradecanoyl-[acyl-carrier protein] + Acyl carrier protein + CO2 in the cytosol. 3-oxoacyl-[acyl-carrier-protein] synthase (n-C14:0) (EC 2.3.1.86), encoded by fabB [ECW_m2512] or fabF [ECW_m1203]. MetaNetX MNXR94957.
- 3-Oxotetradecanoyl-[acyl-carrier protein] + H+ + NADPH ⇌ (R)-3-Hydroxytetradecanoyl-[acyl-carrier protein] + NADP+ in the cytosol. 3-oxoacyl-[acyl-carrier-protein] reductase (n-C14:0) (EC 2.3.1.86, 2.3.1.-, 2.3.1.85, 1.1.1.100), encoded by fabG [ECW_m1201]. KEGG R04566; MetaNetX MNXR94944.
- (R)-3-Hydroxytetradecanoyl-[acyl-carrier protein] → H2O + Trans-Tetradec-2-enoyl-[acyl-carrier protein] in the cytosol. 3-hydroxyacyl-[acyl-carrier-protein] dehydratase (n-C14:0) (EC 2.3.1.85, 2.3.1.86, 4.2.1.61, 4.2.1.59, 2.3.1.-), encoded by fabA [ECW_m1064] or fabZ [ECW_m0176]. KEGG R04568; MetaNetX MNXR94879.
- H+ + NADH + Trans-Tetradec-2-enoyl-[acyl-carrier protein] → Myristoyl-ACP (n-C14:0ACP) + NAD+ in the cytosol. Enoyl-[acyl-carrier-protein] reductase (NADH) (n-C14:0) (EC 2.3.1.-), encoded by fabI [ECW_m1384]. MetaNetX MNXR97851.
- H+ + Malonyl-[acyl-carrier protein] + Myristoyl-ACP (n-C14:0ACP) → 3-Oxohexadecanoyl-[acyl-carrier protein] + Acyl carrier protein + CO2 in the cytosol. 3-oxoacyl-[acyl-carrier-protein] synthase (n-C16:0) (EC 2.3.1.86), encoded by fabB [ECW_m2512] or fabF [ECW_m1203]. MetaNetX MNXR94959.
- 3-Oxohexadecanoyl-[acyl-carrier protein] + H+ + NADPH ⇌ R-3-hydroxypalmitoyl-[acyl-carrier protein] + NADP+ in the cytosol. 3-oxoacyl-[acyl-carrier-protein] reductase (n-C16:0) (EC 2.3.1.86, 2.3.1.-, 2.3.1.85, 1.1.1.100), encoded by fabG [ECW_m1201]. KEGG R04543; MetaNetX MNXR94946.
- R-3-hydroxypalmitoyl-[acyl-carrier protein] → H2O + Trans-Hexadec-2-enoyl-[acyl-carrier protein] in the cytosol. 3-hydroxyacyl-[acyl-carrier-protein] dehydratase (n-C16:0) (EC 2.3.1.85, 2.3.1.86, 4.2.1.61, 4.2.1.59, 2.3.1.-), encoded by fabA [ECW_m1064] or fabZ [ECW_m0176]. KEGG R04544; MetaNetX MNXR94881.
- H+ + NADH + Trans-Hexadec-2-enoyl-[acyl-carrier protein] → NAD+ + Palmitoyl-ACP (n-C16:0ACP) in the cytosol. Enoyl-[acyl-carrier-protein] reductase (NADH) (n-C16:0) (EC 1.3.1.9), encoded by fabI [ECW_m1384]. MetaNetX MNXR97855.
- H+ + Malonyl-[acyl-carrier protein] + Palmitoyl-ACP (n-C16:0ACP) → 3-Oxooctadecanoyl-[acyl-carrier protein] + Acyl carrier protein + CO2 in the cytosol. 3-oxoacyl-[acyl-carrier-protein] synthase (n-C18:0) (EC 2.3.1.41), encoded by fabF [ECW_m1203] or fabB [ECW_m2512]. MetaNetX MNXR94961.
- 3-Oxooctadecanoyl-[acyl-carrier protein] + H+ + NADPH ⇌ (R)-3-Hydroxyoctadecanoyl-[acyl-carrier protein] + NADP+ in the cytosol. 3-oxoacyl-[acyl-carrier-protein] reductase (n-C18:0) (EC 1.1.1.100), encoded by fabG [ECW_m1201]. MetaNetX MNXR94948.
- (R)-3-Hydroxyoctadecanoyl-[acyl-carrier protein] → H2O + Trans-octadec-2-enoyl-[acyl-carrier protein] in the cytosol. 3-hydroxyacyl-[acyl-carrier-protein] dehydratase (n-C18:0) (EC 4.2.1.61, 4.2.1.-, 2.3.1.-), encoded by fabA [ECW_m1064] or fabZ [ECW_m0176]. KEGG R07764; MetaNetX MNXR94883.
- H+ + NADH + Trans-octadec-2-enoyl-[acyl-carrier protein] → NAD+ + Octadecanoyl-ACP (n-C18:0ACP) in the cytosol. Enoyl-[acyl-carrier-protein] reductase (NADH) (n-C18:0) (EC 1.3.1.9), encoded by fabI [ECW_m1384]. MetaNetX MNXR97859.
- H+ + NADPH + Trans-octadec-2-enoyl-[acyl-carrier protein] → NADP+ + Octadecanoyl-ACP (n-C18:0ACP) in the cytosol. Enoyl-[acyl-carrier-protein] reductase (NADPH) (n-C18:0) (EC 1.3.1.10), encoded by fabI [ECW_m1384]. MetaNetX MNXR97860.
- Acyl carrier protein + ATP + Tetradecanoate (n-C14:0) → AMP + Myristoyl-ACP (n-C14:0ACP) + Diphosphate in the cytosol. Acyl-[acyl-carrier-protein] synthetase (n-C14:0) (EC 6.2.1.20), encoded by aas [ECW_m3079] and acpP [ECW_m1202]. MetaNetX MNXR95138.
- H2O + Myristoyl-ACP (n-C14:0ACP) → Acyl carrier protein + H+ + Tetradecanoate (n-C14:0) in the cytosol. Fatty-acyl-ACP hydrolase (EC 3.1.2.14), encoded by acpH [ECW_m0473]. MetaNetX MNXR99089.
- Acyl carrier protein + ATP + Tetradecenoate (n-C14:1) → AMP + Diphosphate + Cis-tetradec-7-enoyl-[acyl-carrier protein] (n-C14:1) in the cytosol. Acyl-[acyl-carrier-protein] synthetase  (n-C14:1) (EC 6.2.1.20), encoded by aas [ECW_m3079] and acpP [ECW_m1202]. MetaNetX MNXR95141.
- H+ + Malonyl-[acyl-carrier protein] + Cis-tetradec-7-enoyl-[acyl-carrier protein] (n-C14:1) → 3-oxo-cis-palm-9-eoyl-[acyl-carrier protein] + Acyl carrier protein + CO2 in the cytosol. 3-oxoacyl-[acyl-carrier-protein] synthase (n-C16:1) (EC 2.3.1.41), encoded by fabB [ECW_m2512]. MetaNetX MNXR94960.
- 3-oxo-cis-palm-9-eoyl-[acyl-carrier protein] + H+ + NADPH → (R)-3-hydroxy-cis-palm-9-eoyl-[acyl-carrier protein] + NADP+ in the cytosol. 3-oxoacyl-[acyl-carrier-protein] reductase (n-C16:1) (EC 1.1.1.100), encoded by fabG [ECW_m1201]. MetaNetX MNXR94947.
- (R)-3-hydroxy-cis-palm-9-eoyl-[acyl-carrier protein] → H2O + Trans-3-cis-9-palmitoleoyl-[acyl-carrier protein] in the cytosol. 3-hydroxyacyl-[acyl-carrier-protein] dehydratase (n-C16:1) (EC 4.2.1.61), encoded by fabZ [ECW_m0176] or fabA [ECW_m1064]. MetaNetX MNXR94882.
- H+ + NADH + Trans-3-cis-9-palmitoleoyl-[acyl-carrier protein] → Cis-hexadec-9-enoyl-[acyl-carrier protein] (n-C16:1) + NAD+ in the cytosol. Enoyl-[acyl-carrier-protein] reductase (NADH) (n-C16:1) (EC 1.3.1.9), encoded by fabI [ECW_m1384]. MetaNetX MNXR97857.
- H+ + Cis-hexadec-9-enoyl-[acyl-carrier protein] (n-C16:1) + Malonyl-[acyl-carrier protein] → 3-oxo-cis-vacc-11-enoyl-[acyl-carrier protein] + Acyl carrier protein + CO2 in the cytosol. 3-oxoacyl-[acyl-carrier-protein] synthase (n-C18:1) (EC 2.3.1.179), encoded by fabF [ECW_m1203]. MetaNetX MNXR94962.
- 3-oxo-cis-vacc-11-enoyl-[acyl-carrier protein] + H+ + NADPH → (R)-3-hydroxy-cis-vacc-11-enoyl-[acyl-carrier protein] + NADP+ in the cytosol. 3-oxoacyl-[acyl-carrier-protein] reductase (n-C18:1) (EC 1.1.1.100), encoded by fabG [ECW_m1201]. MetaNetX MNXR94949.
- (R)-3-hydroxy-cis-vacc-11-enoyl-[acyl-carrier protein] → H2O + Trans-3-cis-11-vacceoyl-[acyl-carrier protein] in the cytosol. 3-hydroxyacyl-[acyl-carrier-protein] dehydratase (n-C18:1) (EC 4.2.1.61), encoded by fabA [ECW_m1064] or fabZ [ECW_m0176]. MetaNetX MNXR94884.
- H+ + NADH + Trans-3-cis-11-vacceoyl-[acyl-carrier protein] → NAD+ + Cis-octadec-11-enoyl-[acyl-carrier protein] (n-C18:1) in the cytosol. Enoyl-[acyl-carrier-protein] reductase (NADH) (n-C18:1) (EC 1.3.1.9), encoded by fabI [ECW_m1384]. MetaNetX MNXR97861.
- H+ + NADPH + Trans-3-cis-11-vacceoyl-[acyl-carrier protein] → NADP+ + Cis-octadec-11-enoyl-[acyl-carrier protein] (n-C18:1) in the cytosol. Enoyl-[acyl-carrier-protein] reductase (NADPH) (n-C18:1) (EC 1.3.1.10), encoded by fabI [ECW_m1384]. MetaNetX MNXR97862.
- Acyl carrier protein + ATP + Hexadecanoate (n-C16:0) → AMP + Palmitoyl-ACP (n-C16:0ACP) + Diphosphate in the cytosol. Acyl-[acyl-carrier-protein] synthetase  (n-C16:0) (EC 6.2.1.20), encoded by aas [ECW_m3079] and acpP [ECW_m1202]. MetaNetX MNXR95142.
- H2O + Palmitoyl-ACP (n-C16:0ACP) → Acyl carrier protein + H+ + Hexadecanoate (n-C16:0) in the cytosol. Fatty-acyl-ACP hydrolase (EC 3.1.2.14), encoded by acpH [ECW_m0473]. MetaNetX MNXR99097.
- Acyl carrier protein + ATP + Hexadecenoate (n-C16:1) → AMP + Cis-hexadec-9-enoyl-[acyl-carrier protein] (n-C16:1) + Diphosphate in the cytosol. Acyl-[acyl-carrier-protein] synthetase  (n-C16:1), encoded by aas [ECW_m3079] and acpP [ECW_m1202]. MetaNetX MNXR95143.
- H2O + Cis-hexadec-9-enoyl-[acyl-carrier protein] (n-C16:1) → Acyl carrier protein + H+ + Hexadecenoate (n-C16:1) in the cytosol. Fatty-acyl-ACP hydrolase (EC 3.1.2.14), encoded by acpH [ECW_m0473]. MetaNetX MNXR99103.
- Acyl carrier protein + ATP + Octadecenoate (n-C18:1) → AMP + Cis-octadec-11-enoyl-[acyl-carrier protein] (n-C18:1) + Diphosphate in the cytosol. Acyl-[acyl-carrier-protein] synthetase  (n-C18:1), encoded by aas [ECW_m3079] and acpP [ECW_m1202]. MetaNetX MNXR95144.
- Acyl carrier protein + ATP + Octadecanoate (n-C18:0) → AMP + Octadecanoyl-ACP (n-C18:0ACP) + Diphosphate in the cytosol. Acyl-[acyl-carrier-protein] synthetase  (n-C18:0) (EC 6.2.1.20), encoded by aas [ECW_m3079] and acpP [ECW_m1202]. MetaNetX MNXR95145.
- Acyl carrier protein + ATP + Dodecanoate (n-C12:0) → AMP + Dodecanoyl-ACP (n-C12:0ACP) + Diphosphate in the cytosol. Acyl-[acyl-carrier-protein] synthetase  (n-C12:0) (EC 6.2.1.), encoded by aas [ECW_m3079] and acpP [ECW_m1202]. MetaNetX MNXR95146.
- Dodecanoyl-ACP (n-C12:0ACP) + H2O → Acyl carrier protein + Dodecanoate (n-C12:0) + H+ in the cytosol. Fatty-acyl-ACP hydrolase (EC 3.1.2.21), encoded by acpH [ECW_m0473]. MetaNetX MNXR99087.
- Acyl carrier protein + ATP + Decanoate (n-C10:0) → AMP + Decanoyl-ACP (n-C10:0ACP) + Diphosphate in the cytosol. Acyl-[acyl-carrier-protein] synthetase  (n-C10:0) (EC 6.2.1.20), encoded by aas [ECW_m3079] and acpP [ECW_m1202]. MetaNetX MNXR95147.
- Decanoyl-ACP (n-C10:0ACP) + H2O → Acyl carrier protein + Decanoate (n-C10:0) + H+ in the cytosol. Fatty-acyl-ACP hydrolase (EC 3.1.2.21), encoded by acpH [ECW_m0473]. MetaNetX MNXR99086.
- Acyl carrier protein + ATP + Octanoate (n-C8:0) → AMP + Octanoyl-ACP (n-C8:0ACP) + Diphosphate in the cytosol. Acyl-[acyl-carrier-protein] synthetase  (n-C8:0) (EC 6.2.1.), encoded by aas [ECW_m3079] and acpP [ECW_m1202]. MetaNetX MNXR95148.
- H2O + Octanoyl-ACP (n-C8:0ACP) → Acyl carrier protein + H+ + Octanoate (n-C8:0) in the cytosol. Fatty-acyl-ACP hydrolase (EC 3.1.2.21), encoded by acpH [ECW_m0473]. MetaNetX MNXR99125.
- H+ + NADPH + Trans-3-cis-9-palmitoleoyl-[acyl-carrier protein] → Cis-hexadec-9-enoyl-[acyl-carrier protein] (n-C16:1) + NADP+ in the cytosol. Enoyl-[acyl-carrier-protein] reductase (NADPH) (n-C16:1) (EC 1.3.1.10), encoded by fabI [ECW_m1384]. MetaNetX MNXR97858.
- H2O + Cis-tetradec-7-enoyl-[acyl-carrier protein] (n-C14:1) → Acyl carrier protein + H+ + Tetradecenoate (n-C14:1) in the cytosol. Fatty-acyl-ACP hydrolase (EC 3.1.2.14), encoded by acpH [ECW_m0473]. MetaNetX MNXR99093.
- H+ + NADPH + Trans-Hexadec-2-enoyl-[acyl-carrier protein] → NADP+ + Palmitoyl-ACP (n-C16:0ACP) in the cytosol. Enoyl-[acyl-carrier-protein] reductase (NADPH) (n-C16:0) (EC 1.3.1.10), encoded by fabI [ECW_m1384]. MetaNetX MNXR97856.
- H+ + NADPH + Trans-Tetradec-2-enoyl-[acyl-carrier protein] → Myristoyl-ACP (n-C14:0ACP) + NADP+ in the cytosol. Enoyl-[acyl-carrier-protein] reductase (NADPH) (n-C14:0) (EC 2.3.1.86), encoded by fabI [ECW_m1384]. MetaNetX MNXR97852.
- H+ + NADPH + Trans-Dodec-2-enoyl-[acyl-carrier protein] → Dodecanoyl-ACP (n-C12:0ACP) + NADP+ in the cytosol. Enoyl-[acyl-carrier-protein] reductase (NADPH) (n-C12:0) (EC 2.3.1.86), encoded by fabI [ECW_m1384]. MetaNetX MNXR97848.
- H+ + NADPH + Trans-Dec-2-enoyl-[acyl-carrier protein] → Decanoyl-ACP (n-C10:0ACP) + NADP+ in the cytosol. Enoyl-[acyl-carrier-protein] reductase (NADPH) (n-C10:0) (EC 2.3.1.86), encoded by fabI [ECW_m1384]. MetaNetX MNXR97846.
- Trans-Dec-2-enoyl-[acyl-carrier protein] ⇌ Cis-dec-3-enoyl-[acyl-carrier protein] (n-C10:1) in the cytosol. Trans-2-decenoyl-ACP isomerase, encoded by fabA [ECW_m1064]. MetaNetX MNXR104659.
- Cis-dec-3-enoyl-[acyl-carrier protein] (n-C10:1) + H+ + Malonyl-[acyl-carrier protein] → 3-oxo-cis-dodec-5-enoyl-[acyl-carrier protein] + Acyl carrier protein + CO2 in the cytosol. 3-oxoacyl-[acyl-carrier-protein] synthase (n-C12:1) (EC 2.3.1.41), encoded by fabB [ECW_m2512]. MetaNetX MNXR94956.
- 3-oxo-cis-dodec-5-enoyl-[acyl-carrier protein] + H+ + NADPH → (R)-3-hydroxy-cis-dodec-5-enoyl-[acyl-carrier protein] + NADP+ in the cytosol. 3-oxoacyl-[acyl-carrier-protein] reductase (n-C12:1) (EC 1.1.1.100), encoded by fabG [ECW_m1201]. MetaNetX MNXR94943.
- (R)-3-hydroxy-cis-dodec-5-enoyl-[acyl-carrier protein] → H2O + Trans-3-cis-5-dodecenoyl-[acyl-carrier protein] in the cytosol. 3-hydroxyacyl-[acyl-carrier-protein] dehydratase (n-C12:1) (EC 4.2.1.61), encoded by fabZ [ECW_m0176] or fabA [ECW_m1064]. MetaNetX MNXR94878.
- H+ + NADH + Trans-3-cis-5-dodecenoyl-[acyl-carrier protein] → Cis-dodec-5-enoyl-[acyl-carrier protein] (n-C12:1) + NAD+ in the cytosol. Enoyl-[acyl-carrier-protein] reductase (NADH) (n-C12:1) (EC 1.3.1.9), encoded by fabI [ECW_m1384]. MetaNetX MNXR97849.
- Cis-dodec-5-enoyl-[acyl-carrier protein] (n-C12:1) + H+ + Malonyl-[acyl-carrier protein] → 3-oxo-cis-myristol-7-eoyl-[acyl-carrier protein] + Acyl carrier protein + CO2 in the cytosol. 3-oxoacyl-[acyl-carrier-protein] synthase (n-C14:1) (EC 2.3.1.41), encoded by fabB [ECW_m2512]. MetaNetX MNXR94958.
- 3-oxo-cis-myristol-7-eoyl-[acyl-carrier protein] + H+ + NADPH → (R)-3-hydroxy-cis-myristol-7-eoyl-[acyl-carrier protein] + NADP+ in the cytosol. 3-oxoacyl-[acyl-carrier-protein] reductase (n-C14:1) (EC 1.1.1.100), encoded by fabG [ECW_m1201]. MetaNetX MNXR94945.
- (R)-3-hydroxy-cis-myristol-7-eoyl-[acyl-carrier protein] → H2O + Trans-3-cis-7-myristoleoyl-[acyl-carrier protein] in the cytosol. 3-hydroxyacyl-[acyl-carrier-protein] dehydratase (n-C14:1) (EC 4.2.1.61), encoded by fabA [ECW_m1064] or fabZ [ECW_m0176]. MetaNetX MNXR94880.
- H+ + NADPH + Trans-3-cis-7-myristoleoyl-[acyl-carrier protein] → NADP+ + Cis-tetradec-7-enoyl-[acyl-carrier protein] (n-C14:1) in the cytosol. Enoyl-[acyl-carrier-protein] reductase (NADPH) (n-C14:1) (EC 1.3.1.10), encoded by fabI [ECW_m1384]. MetaNetX MNXR97854.
- H+ + NADH + Trans-3-cis-7-myristoleoyl-[acyl-carrier protein] → NAD+ + Cis-tetradec-7-enoyl-[acyl-carrier protein] (n-C14:1) in the cytosol. Enoyl-[acyl-carrier-protein] reductase (NADH) (n-C14:1) (EC 1.3.1.9), encoded by fabI [ECW_m1384]. MetaNetX MNXR97853.
- H+ + NADPH + Trans-3-cis-5-dodecenoyl-[acyl-carrier protein] → Cis-dodec-5-enoyl-[acyl-carrier protein] (n-C12:1) + NADP+ in the cytosol. Enoyl-[acyl-carrier-protein] reductase (NADPH) (n-C12:1) (EC 1.3.1.10), encoded by fabI [ECW_m1384]. MetaNetX MNXR97850.
- H+ + NADPH + Trans-Oct-2-enoyl-[acyl-carrier protein] → NADP+ + Octanoyl-ACP (n-C8:0ACP) in the cytosol. Enoyl-[acyl-carrier-protein] reductase (NADPH) (n-C8:0) (EC 2.3.1.86), encoded by fabI [ECW_m1384]. MetaNetX MNXR97868.
- H+ + NADPH + Trans-Hex-2-enoyl-[acyl-carrier protein] → Hexanoyl-ACP (n-C6:0ACP) + NADP+ in the cytosol. Enoyl-[acyl-carrier-protein] reductase (NADPH) (n-C6:0) (EC 2.3.1.86), encoded by fabI [ECW_m1384]. MetaNetX MNXR97866.
- But-2-enoyl-[acyl-carrier protein] + H+ + NADPH → Butyryl-ACP (n-C4:0ACP) + NADP+ in the cytosol. Enoyl-[acyl-carrier-protein] reductase (NADPH) (n-C4:0) (EC 2.3.1.86), encoded by fabI [ECW_m1384]. MetaNetX MNXR97864.
- 2 D-Alanine + ATP ⇌ ADP + D-Alanyl-D-alanine + H+ + Phosphate in the cytosol. D-alanine-D-alanine ligase (reversible) (EC 6.3.2.4), encoded by ddlA [ECW_m0451] or ddlB [ECW_m0091]. Rhea 11226, 11224; KEGG R01150; MetaNetX MNXR95678.
- D-Alanyl-D-alanine + ATP + UDP-N-acetylmuramoyl-L-alanyl-D-gamma-glutamyl-meso-2,6-diaminopimelate → ADP + H+ + Phosphate + UDP-N-acetylmuramoyl-L-alanyl-D-glutamyl-meso-2,6-diaminopimeloyl-D-alanyl-D-alanine in the cytosol. UDP-N-acetylmuramoyl-L-alanyl-D-glutamyl-meso-2,6-diaminopimeloyl-D-alanyl-D-alanine synthetase (EC 6.3.2.10), encoded by murF [ECW_m0085]. MetaNetX MNXR105094.
- Undecaprenyl phosphate + UDP-N-acetylmuramoyl-L-alanyl-D-glutamyl-meso-2,6-diaminopimeloyl-D-alanyl-D-alanine → Undecaprenyl-diphospho-N-acetylmuramoyl-L-alanyl-D-glutamyl-meso-2,6-diaminopimeloyl-D-alanyl-D-alanine + UMP in the cytosol. Phospho-N-acetylmuramoyl-pentapeptide-transferase (meso-2,6-diaminopimelate) (EC 2.7.8.13), encoded by mraY [ECW_m0086]. MetaNetX MNXR102373.
- UDP-N-acetyl-D-glucosamine + Undecaprenyl-diphospho-N-acetylmuramoyl-L-alanyl-D-glutamyl-meso-2,6-diaminopimeloyl-D-alanyl-D-alanine → H+ + Undecaprenyl-diphospho-N-acetylmuramoyl-(N-acetylglucosamine)-L-ala-D-glu-meso-2,6-diaminopimeloyl-D-ala-D-ala + UDP in the cytosol. UDP-N-acetylglucosamine-N-acetylmuramyl-(pentapeptide)pyrophosphoryl-undecaprenol N-acetylglucosamine transferase (EC 2.4.1.227), encoded by murG [ECW_m0089]. Rhea 31228, 31227; KEGG R05032, R06174; MetaNetX MNXR139325.
- ATP [cytosol] + CoA [cytosol] + Decanoate (n-C10:0) [periplasm] + H+ [periplasm] → AMP [cytosol] + Decanoyl-CoA (n-C10:0CoA) [cytosol] + H+ [cytosol] + Diphosphate [cytosol]. Fatty-acid-CoA ligase (decanoate transport via vectoral Co-A coupling), encoded by fadD [ECW_m1975] or fadK [ECW_m1870]. MetaNetX MNXR99142.
- Decanoyl-CoA (n-C10:0CoA) + H2O → CoA + Decanoate (n-C10:0) + H+ in the cytosol. Fatty-acid-CoA thioesterase (decanoate) (EC 3.1.2.2), encoded by tesB [ECW_m0524]. MetaNetX MNXR99127.
- ATP [cytosol] + CoA [cytosol] + Dodecanoate (n-C12:0) [periplasm] + H+ [periplasm] → AMP [cytosol] + Dodecanoyl-CoA (n-C12:0CoA) [cytosol] + H+ [cytosol] + Diphosphate [cytosol]. Fatty-acid-CoA ligase (dodecanoate transport via vectoral Co-A coupling), encoded by fadK [ECW_m1870] or fadD [ECW_m1975]. MetaNetX MNXR99144.
- Dodecanoyl-CoA (n-C12:0CoA) + H2O → CoA + Dodecanoate (n-C12:0) + H+ in the cytosol. Fatty-acid-CoA thioesterase (dodecanoate) (EC 3.1.2.2), encoded by tesB [ECW_m0524]. MetaNetX MNXR99128.
- ATP [cytosol] + CoA [cytosol] + H+ [periplasm] + Tetradecanoate (n-C14:0) [periplasm] → AMP [cytosol] + H+ [cytosol] + Diphosphate [cytosol] + Tetradecanoyl-CoA (n-C14:0CoA) [cytosol]. Fatty-acid-CoA ligase (tetradecanoate transport via vectoral Co-A coupling), encoded by fadK [ECW_m1870] or fadD [ECW_m1975]. MetaNetX MNXR99147.
- H2O + Tetradecanoyl-CoA (n-C14:0CoA) → CoA + H+ + Tetradecanoate (n-C14:0) in the cytosol. Fatty-acid-CoA thioesterase (tetradecanoate) (EC 3.1.2.2), encoded by tesB [ECW_m0524]. MetaNetX MNXR99129.
- ATP [cytosol] + CoA [cytosol] + H+ [periplasm] + Tetradecenoate (n-C14:1) [periplasm] → AMP [cytosol] + H+ [cytosol] + Diphosphate [cytosol] + Tetradecenoyl-CoA (n-C14:1CoA) [cytosol]. Fatty-acid-CoA ligase (tetradecenoate transport via vectoral Co-A coupling), encoded by fadK [ECW_m1870] or fadD [ECW_m1975]. MetaNetX MNXR99149.
- H2O + Tetradecenoyl-CoA (n-C14:1CoA) → CoA + H+ + Tetradecenoate (n-C14:1) in the cytosol. Fatty-acid-CoA thioesterase (tetradecenoate), encoded by tesB [ECW_m0524]. MetaNetX MNXR99130.
- ATP [cytosol] + CoA [cytosol] + H+ [periplasm] + Hexadecanoate (n-C16:0) [periplasm] → AMP [cytosol] + H+ [cytosol] + Palmitoyl-CoA (n-C16:0CoA) [cytosol] + Diphosphate [cytosol]. Fatty-acid-CoA ligase (hexadecanoate transport via vectoral Co-A coupling), encoded by fadK [ECW_m1870] or fadD [ECW_m1975]. Rhea 51716, 51719; MetaNetX MNXR99155.
- H2O + Palmitoyl-CoA (n-C16:0CoA) → CoA + H+ + Hexadecanoate (n-C16:0) in the cytosol. Fatty-acid-CoA thioesterase (hexadecanoate) (EC 3.1.2.22, 3.1.2.2), encoded by tesB [ECW_m0524]. Rhea 16648, 16645; KEGG R01274; MetaNetX MNXR99131.
- ATP [cytosol] + CoA [cytosol] + H+ [periplasm] + Hexadecenoate (n-C16:1) [periplasm] → AMP [cytosol] + H+ [cytosol] + Hexadecenoyl-CoA (n-C16:1CoA) [cytosol] + Diphosphate [cytosol]. Fatty-acid-CoA ligase (hexadecenoate transport via vectoral Co-A coupling), encoded by fadD [ECW_m1975] or fadK [ECW_m1870]. MetaNetX MNXR99158.
- H2O + Hexadecenoyl-CoA (n-C16:1CoA) → CoA + H+ + Hexadecenoate (n-C16:1) in the cytosol. Fatty-acid-CoA thioesterase (hexadecenoate), encoded by tesB [ECW_m0524]. MetaNetX MNXR99132.
- ATP [cytosol] + CoA [cytosol] + H+ [periplasm] + Octadecanoate (n-C18:0) [periplasm] → AMP [cytosol] + H+ [cytosol] + Diphosphate [cytosol] + Stearoyl-CoA (n-C18:0CoA) [cytosol]. Fatty-acid-CoA ligase (octadecanoate transport via vectoral Co-A coupling), encoded by fadK [ECW_m1870] or fadD [ECW_m1975]. Rhea 51723, 51720; MetaNetX MNXR99167.
- H2O + Stearoyl-CoA (n-C18:0CoA) → CoA + H+ + Octadecanoate (n-C18:0) in the cytosol. Fatty-acid-CoA thioesterase (octadecanoate) (EC 3.1.2.2), encoded by tesB [ECW_m0524]. Rhea 30142, 30140; KEGG R08174; MetaNetX MNXR99133.
- ATP [cytosol] + CoA [cytosol] + H+ [periplasm] + Octadecenoate (n-C18:1) [periplasm] → AMP [cytosol] + H+ [cytosol] + Octadecenoyl-CoA (n-C18:1CoA) [cytosol] + Diphosphate [cytosol]. Fatty-acid-CoA ligase (octadecenoate transport via vectoral Co-A coupling), encoded by fadD [ECW_m1975] or fadK [ECW_m1870]. MetaNetX MNXR99173.
- H2O + Octadecenoyl-CoA (n-C18:1CoA) → CoA + H+ + Octadecenoate (n-C18:1) in the cytosol. Fatty-acid-CoA thioesterase (octadecenoate), encoded by tesB [ECW_m0524]. MetaNetX MNXR99134.
- ATP [cytosol] + CoA [cytosol] + H+ [periplasm] + Hexanoate (n-C6:0) [periplasm] → AMP [cytosol] + H+ [cytosol] + Hexanoyl-CoA (n-C6:0CoA) [cytosol] + Diphosphate [cytosol]. Fatty-acid-CoA ligase (hexanoate transport via vectoral Co-A coupling), encoded by fadD [ECW_m1975] or fadK [ECW_m1870]. MetaNetX MNXR99204.
- H2O + Hexanoyl-CoA (n-C6:0CoA) → CoA + H+ + Hexanoate (n-C6:0) in the cytosol. Fatty-acid-CoA thioesterase (hexanoate), encoded by tesB [ECW_m0524]. MetaNetX MNXR99139.
- ATP [cytosol] + CoA [cytosol] + H+ [periplasm] + Octanoate (n-C8:0) [periplasm] → AMP [cytosol] + H+ [cytosol] + Octanoyl-CoA (n-C8:0CoA) [cytosol] + Diphosphate [cytosol]. Fatty-acid-CoA ligase (octanoate transport via vectoral Co-A coupling), encoded by fadD [ECW_m1975] or fadK [ECW_m1870]. Rhea 51824, 51825; MetaNetX MNXR99206.
- H2O + Octanoyl-CoA (n-C8:0CoA) → CoA + H+ + Octanoate (n-C8:0) in the cytosol. Fatty-acid-CoA thioesterase (octanoate), encoded by tesB [ECW_m0524]. Rhea 30143, 30144; MetaNetX MNXR99140.
- Ethanolamine → Acetaldehyde + Ammonium in the cytosol. Ethanolamine ammonia-lyase (EC 4.3.1.7), encoded by eutC [ECW_m2668] and eutB [ECW_m2669]. Rhea 15313, 15314; KEGG R00749; MetaNetX MNXR97968.
- Acetyl-CoA + D-Glucosamine 1-phosphate → N-Acetyl-D-glucosamine 1-phosphate + CoA + H+ in the cytosol. Glucosamine-1-phosphate N-acetyltransferase (EC 2.3.1.4, 2.3.1.157), encoded by glmU [ECW_m4033]. MetaNetX MNXR99841.
- N-Acetyl-D-glucosamine 1-phosphate + H+ + UTP → Diphosphate + UDP-N-acetyl-D-glucosamine in the cytosol. UDP-N-acetylglucosamine diphosphorylase (EC 2.7.7.23), encoded by glmU [ECW_m4033]. MetaNetX MNXR105033.
- UDP-N-acetyl-D-glucosamine + Undecaprenyl phosphate → UMP + Undecaprenyl diphospho N-acetyl-glucosamine in the cytosol. UDP-N-acetylglucosamine:undecaprenylphosphate N-acetylglucosamine -1-phosphate transferase, encoded by rfe [ECW_m4082]. MetaNetX MNXR95251.
- UDP-N-acetyl-D-mannosaminouronate + Undecaprenyl diphospho N-acetyl-glucosamine → H+ + UDP + Undecaprenyl-diphospho-N-acetylglucosamine-N-acetylmannosaminuronate in the cytosol. UDP-N-acetyl-D-mannosaminuronic acid transferase (EC 2.4.1.180), encoded by rffM [ECW_m4093]. Rhea 28367, 28369; KEGG R04477; MetaNetX MNXR95274.
- DTDP-4-acetamido-4,6-dideoxy-D-galactose + Undecaprenyl-diphospho-N-acetylglucosamine-N-acetylmannosaminuronate → DTDP + H+ + Undecaprenyl-diphospho N-acetylglucosamine-N-acetylmannosaminuronate-N-acetamido-4,6-dideoxy-D-galactose in the cytosol. DTDP-N-4-acetamido-4,6-dideoxy-D-galactose transferase (EC 2.4.1.325), encoded by rffT [ECW_m4091]. MetaNetX MNXR95151.
- UDP-N-acetyl-D-glucosamine ⇌ UDP-N-acetyl-D-mannosamine in the cytosol. UDP-N-acetylglucosamine 2-epimerase (EC 5.1.3.14), encoded by rffE [ECW_m4084]. Rhea 17214, 17215; KEGG R00420; MetaNetX MNXR141025.
- H2O + 2 NAD+ + UDP-N-acetyl-D-mannosamine → 3 H+ + 2 NADH + UDP-N-acetyl-D-mannosaminouronate in the cytosol. UDP-N-acetyl-D-mannosamine oxidoreductase (EC 1.1.1.336), encoded by rffD [ECW_m4085]. Rhea 25782, 25780; KEGG R03317; MetaNetX MNXR141283.
- Phosphoenolpyruvate + UDP-N-acetyl-D-glucosamine → Phosphate + UDP-N-acetyl-3-O-(1-carboxyvinyl)-D-glucosamine in the cytosol. UDP-N-acetylglucosamine 1-carboxyvinyltransferase (EC 2.5.1.7), encoded by murA [ECW_m3461]. Rhea 18681, 18682; KEGG R00660; MetaNetX MNXR105032.
- H+ + NADPH + UDP-N-acetyl-3-O-(1-carboxyvinyl)-D-glucosamine → NADP+ + UDP-N-acetylmuramate in the cytosol. UDP-N-acetylenolpyruvoylglucosamine reductase (EC 1.3.1.98), encoded by murB [ECW_m4330]. Rhea 12251, 12250; KEGG R03192; MetaNetX MNXR141027.
- L-Alanine + ATP + UDP-N-acetylmuramate → ADP + H+ + Phosphate + UDP-N-acetylmuramoyl-L-alanine in the cytosol. UDP-N-acetylmuramoyl-L-alanine synthetase (EC 6.3.2.8), encoded by murC [ECW_m0090]. Rhea 23372, 23374; KEGG R03193; MetaNetX MNXR141024.
- ATP + D-Glutamate + UDP-N-acetylmuramoyl-L-alanine → ADP + H+ + Phosphate + UDP-N-acetylmuramoyl-L-alanyl-D-glutamate in the cytosol. UDP-N-acetylmuramoyl-L-alanyl-D-glutamate synthetase (EC 6.3.2.9), encoded by murD [ECW_m0087]. Rhea 16430, 16429; KEGG R02783; MetaNetX MNXR105038.
- Meso-2,6-Diaminoheptanedioate + ATP + UDP-N-acetylmuramoyl-L-alanyl-D-glutamate → ADP + H+ + Phosphate + UDP-N-acetylmuramoyl-L-alanyl-D-gamma-glutamyl-meso-2,6-diaminopimelate in the cytosol. UDP-N-acetylmuramoyl-L-alanyl-D-glutamyl-meso-2,6-diaminopimelate synthetase (EC 6.3.2.13), encoded by murE [ECW_m0084]. MetaNetX MNXR105013.
- DTTP + D-Glucose 1-phosphate + H+ → DTDPglucose + Diphosphate in the cytosol. Glucose-1-phosphate thymidylyltransferase (EC 2.7.7.24), encoded by rffH [ECW_m4087]. Rhea 15226, 15227; KEGG R02328; MetaNetX MNXR99846.
- DTDPglucose → DTDP-4-dehydro-6-deoxy-D-glucose + H2O in the cytosol. DTDPglucose 4,6-dehydratase (EC 4.2.1.46), encoded by rffG [ECW_m4086]. Rhea 17221, 17222; KEGG R06513; MetaNetX MNXR104761.
- DTDP-4-dehydro-6-deoxy-D-glucose + L-Glutamate → 2-Oxoglutarate + DTDP-4-amino-4,6-dideoxy-D-galactose in the cytosol. DTDP-4-amino-4,6-dideoxy-D-glucose transaminase (EC 2.6.1.59), encoded by rffA [ECW_m4089]. Rhea 28633, 28632; KEGG R04438; MetaNetX MNXR104758.
- Acetyl-CoA + DTDP-4-amino-4,6-dideoxy-D-galactose → CoA + DTDP-4-acetamido-4,6-dideoxy-D-galactose + H+ in the cytosol. DTDP-4-amino-4,6-dideoxy-D-glucose acetyltransferase (EC 2.3.1.210), encoded by rffC [ECW_m4088]. Rhea 34445, 34443; KEGG R10142; MetaNetX MNXR104757.
- D-Glucose 1-phosphate + H+ + UTP → Diphosphate + UDPglucose in the cytosol. UTP-glucose-1-phosphate uridylyltransferase (irreversible) (EC 2.7.7.9, 2.7.7.64), encoded by galU [ECW_m1328]. Rhea 19889, 19892; KEGG R00289; MetaNetX MNXR143121.
- H2O + 2 NAD+ + UDPglucose → 3 H+ + 2 NADH + UDP-D-glucuronate in the cytosol. UDPglucose 6-dehydrogenase (EC 1.1.1.22), encoded by ugd [ECW_m2188]. Rhea 23598, 23599; KEGG R00286; MetaNetX MNXR141783.
- D-Fructose 6-phosphate + L-Glutamine → D-Glucosamine 6-phosphate + L-Glutamate in the cytosol. Glutamine-fructose-6-phosphate transaminase (EC 2.6.1.16), encoded by glmS [ECW_m4032]. MetaNetX MNXR100107.
- D-Glucosamine 1-phosphate ⇌ D-Glucosamine 6-phosphate in the cytosol. Phosphoglucosamine mutase (EC 5.4.2.10), encoded by glmM [ECW_m3448]. Rhea 23427, 23425; KEGG R02060; MetaNetX MNXR102526.
- D-Glutamate ⇌ L-Glutamate in the cytosol. Glutamate racemase (EC 5.1.1.3), encoded by murI [ECW_m4325]. Rhea 12813, 12814; KEGG R00260; MetaNetX MNXR100288.
- H2O + 1D-myo-Inositol 1-phosphate → Myo-Inositol + Phosphate in the cytosol. Myo-inositol 1-phosphatase (EC 3.1.3.25), encoded by suhB [ECW_m2759]. Rhea 27670, 27671; KEGG R01185; MetaNetX MNXR101570.
- H2O + Undecaprenyl diphosphate → H+ + Phosphate + Undecaprenyl phosphate in the cytosol. Undecaprenyl-diphosphatase, encoded by ybjG [ECW_m0899] or pgpB [ECW_m1372] or uppP [ECW_m3324]. Rhea 17069, 17070; MetaNetX MNXR105042.
- Undecaprenyl phosphate + Uridine 5''-diphospho-{beta}-4-deoxy-4-amino-L-arabinose → Undecaprenyl phosphate-4-amino-4-deoxy-L-arabinose + UDP in the cytosol. Undecaprenyl phosphate 4-amino-4-deoxy L-arabinose synthase, encoded by tauA [ECW_m0439]. MetaNetX MNXR105134.
- H2O + Undecaprenyl diphosphate → H+ + Phosphate + Undecaprenyl phosphate in the periplasm. Undecaprenyl-diphosphatase (periplasm), encoded by pgpB [ECW_m1372] or uppP [ECW_m3324] or ybjG [ECW_m0899]. Rhea 17069, 17070; MetaNetX MNXR105042.
- GDP-4-dehydro-6-deoxy-D-mannose → GDP-4-oxo-L-fucose in the cytosol. GDP-4-dehydro-6-deoxy-D-mannose epimerase (EC 5), encoded by fcl [ECW_m2209]. MetaNetX MNXR100087.
- GDP-4-oxo-L-fucose + H+ + NADPH → GDP-L-fucose + NADP+ in the cytosol. GDP-4-oxo-L-fucose reductase (EC 1.1.1.271), encoded by fcl [ECW_m2209]. MetaNetX MNXR100393.
- GDP-D-mannose + H2O → GDP + H+ + D-Mannose in the cytosol. GDP-mannose mannosyl hydrolase, encoded by wcaH [ECW_m2208]. Rhea 28102, 28104; MetaNetX MNXR100091.
- GDP-D-mannose + H2O → GMP + 2 H+ + D-Mannose 1-phosphate in the cytosol. GDP-mannose phyrophosphatase (EC 3.6.1.-, 3.6.1.21), encoded by nudK [ECW_m2686]. Rhea 27981, 27980; KEGG R00881; MetaNetX MNXR100092.
- GDP + H+ + D-Mannose 1-phosphate → GDP-D-mannose + Phosphate in the cytosol. Mannose-1-phosphate guanylyltransferase (GDP) (EC 2.7.7.22), encoded by cpsB [ECW_m2206]. Rhea 12906, 12908; KEGG R00883; MetaNetX MNXR101376.
- GDP-D-mannose → GDP-4-dehydro-6-deoxy-D-mannose + H2O in the cytosol. GDP-D-mannose dehydratase (EC 4.2.1.47), encoded by gmd [ECW_m2210]. Rhea 23823, 23822; KEGG R00888; MetaNetX MNXR100377.

Genes: fabA, fabZ, fabG, fabB, fabF, rfe, aas, acpP, rffM, rffT, ddlA, ddlB, fabI, tesB, fadD, fadK, eutC, eutB, acpH, glmU, rffH, galU, fcl, wcaH, nudK, glmS, gmd, murI, suhB, mraY, cpsB, glmM, rffC, rffA, rffG, ugd, murF, murE, rffD, rffE, murA, murG, murD, murC, murB, ybjG, pgpB, uppP, tauA

Subsystem: Cell Envelope Biosynthesis